High-affinity methionine permease (MUP1, YGR055W, UniProt P50276)

Organism: Saccharomyces cerevisiae S288C
Location: Membrane; Multi-pass membrane protein (Potential)
General function: Involved in transport
Specific function: High affinity permease for methionine

Metabolites
L-Methionine; hydron

Gene Ontology
Component: cell part; membrane; membrane part; intrinsic to membrane; integral to membrane
Function: amino acid transmembrane transporter activity; transporter activity; transmembrane transporter activity; active transmembrane transporter activity; amine transmembrane transporter activity
Process: amine transport; amino acid transport; transmembrane transport; establishment of localization; transport

References
PMID 8893857, PMID 16273108, PMID 9169869, PMID 16847258, PMID 17563356, PMID 18407956